MNXR200036: reaction in the MetaNetX namespace

Reaction: (5Z,8Z,11Z,14Z)-eicosatetraenoate + H(+) + O2 + H2O = 11-HETE + H2O2
Mass and charge balanced.
Compounds:
- (5Z,8Z,11Z,14Z)-eicosatetraenoate (MNXM1107770; chebi:32395), C20H31O2, charge -1, SMILES CCCCC/C=C\C/C=C\C/C=C\C/C=C\CCCC(=O)[O-]
- H(+) (MNXM1; mnx:PROTON), H, charge 1, SMILES [H+]
- O2 (MNXM735438; chebi:15379), O2, charge 0, SMILES O=O
- H2O (WATER; mnx:WATER), H2O, charge 0, SMILES [H]O[H]
- 11-HETE (MNXM1369106; chebi:72606), C20H32O3, charge 0, SMILES CCCCC/C=C\C=C\C(O)C/C=C\C/C=C\CCCC(=O)O
- H2O2 (MNXM732620; chebi:16240), H2O2, charge 0, SMILES [H]OO[H]

The same reaction in each source database:
- MetaCyc RXN-23419: arachidonate + dioxygen + H2O => 11-HETE + hydrogen peroxide
